L-arginine biosynthesis in Candida glabrata (strain ATCC 2001 / BCRC 20586 / JCM 3761 / NBRC 0622 / NRRL Y-65 / CBS 138) (Yeast) (Nakaseomyces glabratus)

Class: Amino-acid biosynthesis

Sub-pathway: L-ornithine and N-acetyl-L-glutamate from L-glutamate and N(2)-acetyl-L-ornithine (cyclic)
Step 1 of 1: Arginine biosynthesis bifunctional protein ArgJ, mitochondrial, gene CAGL0F06501g, UniProt Q6FU44, EC 2.3.1.35, 2.3.1.1
  N(2)-acetyl-L-ornithine + L-glutamate = N-acetyl-L-glutamate + L-ornithine [RHEA:15349]
  L-glutamate + acetyl-CoA = N-acetyl-L-glutamate + CoA + H(+) [RHEA:24292]
  Location: Mitochondrion matrix
  Evidence for the pathway: by sequence model

Sub-pathway: N(2)-acetyl-L-ornithine from L-glutamate
Step 1 of 4: Amino-acid acetyltransferase, mitochondrial, gene ARG2 (CAGL0H02871g), UniProt Q6FS75, EC 2.3.1.1
  L-glutamate + acetyl-CoA = N-acetyl-L-glutamate + CoA + H(+) [RHEA:24292]
  Location: Mitochondrion
  Function: N-acetylglutamate synthase involved in arginine biosynthesis.
Step 1 of 4: Arginine biosynthesis bifunctional protein ArgJ, mitochondrial, gene CAGL0F06501g, UniProt Q6FU44, EC 2.3.1.35, 2.3.1.1
  N(2)-acetyl-L-ornithine + L-glutamate = N-acetyl-L-glutamate + L-ornithine [RHEA:15349]
  L-glutamate + acetyl-CoA = N-acetyl-L-glutamate + CoA + H(+) [RHEA:24292]
  Location: Mitochondrion matrix
  Evidence for the pathway: by sequence model
Step 4 of 4: Acetylornithine aminotransferase, mitochondrial, gene ARG8 (CAGL0B01507g), UniProt Q6FXA4, EC 2.6.1.11
  N(2)-acetyl-L-ornithine + 2-oxoglutarate = N-acetyl-L-glutamate 5-semialdehyde + L-glutamate [RHEA:18049]
  Cofactors: pyridoxal 5'-phosphate
  Location: Mitochondrion matrix

Sub-pathway: carbamoyl phosphate from bicarbonate
Step 1 of 1: Carbamoyl phosphate synthase arginine-specific small chain, gene CPA1 (CAGL0I09592g), UniProt Q6FQ30, EC 6.3.5.5
  hydrogencarbonate + L-glutamine + 2 ATP + H2O = carbamoyl phosphate + L-glutamate + 2 ADP + phosphate + 2 H(+) [RHEA:18633]
  L-glutamine + H2O = L-glutamate + NH4(+) [RHEA:15889]
  Location: Cytoplasm
  Evidence for the pathway: by similarity
